# 2-Hydroxycarbonyl compound
KEGG compound C03667

Properties
- Formula: C2H3O2R

Reactions
- L-Glycol + NAD+ <=> 2-Hydroxycarbonyl compound + NADH + H+ (R03584, EC 1.1.1.185)
- L-Glycol + NADP+ <=> 2-Hydroxycarbonyl compound + NADPH + H+ (R03585, EC 1.1.1.185)

Comment
- Generic compound in reaction hierarchy

Cross-references
- PubChem: 6445
- ChEBI: 52501
